Equation: (2R,3R)-2,3-dihydroxy-3-methylpentanoate = (S)-3-methyl-2-oxopentanoate + H2O
Left side:
- (2R,3R)-2,3-dihydroxy-3-methylpentanoate: CHEBI:49258; formula C6H11O4, charge -1; SMILES CC[C@@](C)(O)[C@@H](O)C(=O)[O-]
Right side:
- (S)-3-methyl-2-oxopentanoate [(S)-3-methyl-2-oxovalerate]: CHEBI:35146; formula C6H9O3, charge -1; SMILES CC[C@H](C)C(=O)C(=O)[O-]
- H2O [water]: CHEBI:15377; formula H2O, charge 0; SMILES O
Reaction SMILES (left to right): CC[C@@](C)(O)[C@@H](O)C(=O)[O-]>>CC[C@H](C)C(=O)C(=O)[O-].[H]O[H]
Status: approved, chemically balanced.

- Pseudomonas savastanoi pv. phaseolicola (strain 1448A / Race 6) (Pseudomonas syringae pv. phaseolicola (strain 1448A / Race 6)): ilvD (Q48PA6; physiological direction left-to-right; by sequence model)
- Pseudomonas syringae pv. syringae (strain B728a): ilvD (Q4ZZ83; physiological direction left-to-right; by sequence model)
- Pseudomonas syringae pv. tomato (strain ATCC BAA-871 / DC3000): ilvD (Q87V83; physiological direction left-to-right; by sequence model)
- Psychrobacter arcticus (strain DSM 17307 / VKM B-2377 / 273-4): ilvD (Q4FS54; physiological direction left-to-right; by sequence model)
- Psychromonas ingrahamii (strain DSM 17664 / CCUG 51855 / 37): ilvD (A1SRU7; physiological direction left-to-right; by sequence model)
- Pyrobaculum aerophilum (strain ATCC 51768 / DSM 7523 / JCM 9630 / CIP 104966 / NBRC 100827 / IM2): ilvD (Q8ZYU6; physiological direction left-to-right; by sequence model)
- Pyrobaculum arsenaticum (strain DSM 13514 / JCM 11321 / PZ6): ilvD (A4WN46; physiological direction left-to-right; by sequence model)
- Pyrobaculum calidifontis (strain DSM 21063 / JCM 11548 / VA1): ilvD (A3MUK8; physiological direction left-to-right; by sequence model)
- Pyrobaculum islandicum (strain DSM 4184 / JCM 9189 / GEO3): ilvD (A1RSI5; physiological direction left-to-right; by sequence model)
- Pyrobaculum neutrophilum (strain DSM 2338 / JCM 9278 / NBRC 100436 / V24Sta) (Thermoproteus neutrophilus): ilvD (B1YBN8; physiological direction left-to-right; by sequence model)
- Pyrococcus abyssi (strain GE5 / Orsay): ilvD (Q9UZ03; physiological direction left-to-right; by sequence model)
- Pyrococcus furiosus (strain ATCC 43587 / DSM 3638 / JCM 8422 / Vc1): ilvD (Q8U297; physiological direction left-to-right; by sequence model)
- Ralstonia nicotianae (strain ATCC BAA-1114 / GMI1000) (Ralstonia solanacearum): ilvD (Q8XWR1; physiological direction left-to-right; by sequence model)
- Renibacterium salmoninarum (strain ATCC 33209 / DSM 20767 / JCM 11484 / NBRC 15589 / NCIMB 2235): ilvD (A9WP05; physiological direction left-to-right; by sequence model)
- Rhizobium etli (strain ATCC 51251 / DSM 11541 / JCM 21823 / NBRC 15573 / CFN 42): ilvD (Q2K9I7; physiological direction left-to-right; by sequence model)
- Rhizobium etli (strain CIAT 652): ilvD (B3PWV1; physiological direction left-to-right; by sequence model)
- Rhizobium johnstonii (strain DSM 114642 / LMG 32736 / 3841) (Rhizobium leguminosarum bv. viciae): ilvD (Q1MIB2; physiological direction left-to-right; by sequence model)
- Rhizobium leguminosarum bv. trifolii (strain WSM2304): ilvD (B5ZZ62; physiological direction left-to-right; by sequence model)
- Rhizobium meliloti (strain 1021) (Ensifer meliloti) (Sinorhizobium meliloti): ilvD (Q92M28; physiological direction left-to-right; by sequence model)
- Rhizobium rhizogenes (strain K84 / ATCC BAA-868) (Agrobacterium radiobacter): ilvD (B9JDW2; physiological direction left-to-right; by sequence model)
- Rhodobacter capsulatus (Rhodopseudomonas capsulata): ilvD (P31874; physiological direction left-to-right; by similarity)
- Rhodopirellula baltica (strain DSM 10527 / NCIMB 13988 / SH1): ilvD (Q7UJ69; physiological direction left-to-right; by sequence model)
- Rhodopseudomonas palustris (strain ATCC BAA-98 / CGA009): ilvD (Q6N9S5; physiological direction left-to-right; by sequence model)
- Rhodopseudomonas palustris (strain BisA53): ilvD (Q07IE7; physiological direction left-to-right; by sequence model)
- Rhodopseudomonas palustris (strain HaA2): ilvD (Q2ISQ1; physiological direction left-to-right; by sequence model)
- Rhodopseudomonas palustris (strain TIE-1): ilvD (B3Q6A0; physiological direction left-to-right; by sequence model)
- Rhodospirillum rubrum (strain ATCC 11170 / ATH 1.1.1 / DSM 467 / LMG 4362 / NCIMB 8255 / S1): ilvD (Q2RTF9; physiological direction left-to-right; by sequence model)
- Rippkaea orientalis (strain PCC 8801 / RF-1) (Cyanothece sp. (strain PCC 8801)): ilvD (B7JXB4; physiological direction left-to-right; by sequence model)
- Roseiflexus castenholzii (strain DSM 13941 / HLO8): ilvD (A7NNA3; physiological direction left-to-right; by sequence model)
- Roseiflexus sp. (strain RS-1): ilvD (A5UY13; physiological direction left-to-right; by sequence model)
- Ruegeria pomeroyi (strain ATCC 700808 / DSM 15171 / DSS-3) (Silicibacter pomeroyi): ilvD (Q5LN98; physiological direction left-to-right; by sequence model)
- Ruegeria sp. (strain TM1040) (Silicibacter sp.): ilvD (Q1GDP8; physiological direction left-to-right; by sequence model)
- Ruminiclostridium cellulolyticum (strain ATCC 35319 / DSM 5812 / JCM 6584 / H10) (Clostridium cellulolyticum): ilvD (B8I5A9; physiological direction left-to-right; by sequence model)
- Ruthia magnifica subsp. Calyptogena magnifica: ilvD (A1AWH6; physiological direction left-to-right; by sequence model)
- Saccharolobus islandicus (strain L.S.2.15 / Lassen #1) (Sulfolobus islandicus): ilvD (C3MKM4; physiological direction left-to-right; by sequence model)
- Saccharolobus islandicus (strain M.14.25 / Kamchatka #1) (Sulfolobus islandicus): ilvD (C3MS47; physiological direction left-to-right; by sequence model)
- Saccharolobus islandicus (strain M.16.27) (Sulfolobus islandicus): ilvD (C3N1G8; physiological direction left-to-right; by sequence model)
- Saccharolobus islandicus (strain M.16.4 / Kamchatka #3) (Sulfolobus islandicus): ilvD (C4KKJ8; physiological direction left-to-right; by sequence model)
- Saccharolobus islandicus (strain Y.G.57.14 / Yellowstone #1) (Sulfolobus islandicus): ilvD (C3N9R7; physiological direction left-to-right; by sequence model)
- Saccharolobus islandicus (strain Y.N.15.51 / Yellowstone #2) (Sulfolobus islandicus): ilvD (C3NLR8; physiological direction left-to-right; by sequence model)
- Saccharolobus solfataricus (strain ATCC 35092 / DSM 1617 / JCM 11322 / P2) (Sulfolobus solfataricus): ilvD (Q97UB2; physiological direction left-to-right; by sequence model)
- Saccharomyces cerevisiae (strain ATCC 204508 / S288c) (Baker's yeast): ILV3 (P39522; physiological direction left-to-right; by similarity)
- Saccharophagus degradans (strain 2-40 / ATCC 43961 / DSM 17024): ilvD (Q21NV7; physiological direction left-to-right; by sequence model)
- Salinispora arenicola (strain CNS-205): ilvD (A8M5F5; physiological direction left-to-right; by sequence model)
- Salmonella agona (strain SL483): ilvD (B5EZ28; physiological direction left-to-right; by sequence model)
- Salmonella choleraesuis (strain SC-B67): ilvD (Q57HU7; physiological direction left-to-right; by sequence model)
- Salmonella dublin (strain CT_02021853): ilvD (B5FN65; physiological direction left-to-right; by sequence model)
- Salmonella enteritidis PT4 (strain P125109): ilvD (B5QVG2; physiological direction left-to-right; by sequence model)
- Salmonella gallinarum (strain 287/91 / NCTC 13346): ilvD (B5RFT3; physiological direction left-to-right; by sequence model)
- Salmonella heidelberg (strain SL476): ilvD (B4TB04; physiological direction left-to-right; by sequence model)
- Salmonella newport (strain SL254): ilvD (B4SZ17; physiological direction left-to-right; by sequence model)
- Salmonella paratyphi A (strain AKU_12601): ilvD (B5BIR7; physiological direction left-to-right; by sequence model)
- Salmonella paratyphi A (strain ATCC 9150 / SARB42): ilvD (Q5PK00; physiological direction left-to-right; by sequence model)
- Salmonella paratyphi B (strain ATCC BAA-1250 / SPB7): ilvD (A9MXE2; physiological direction left-to-right; by sequence model)
- Salmonella paratyphi C (strain RKS4594): ilvD (C0Q2U8; physiological direction left-to-right; by sequence model)
- Salmonella schwarzengrund (strain CVM19633): ilvD (B4TNS1; physiological direction left-to-right; by sequence model)
- Salmonella typhi: ilvD (Q8Z377; physiological direction left-to-right; by sequence model)
- Salmonella typhimurium (strain LT2 / SGSC1412 / ATCC 700720): ilvD (P40810; physiological direction left-to-right; by sequence model)
- Schizosaccharomyces pombe (strain 972 / ATCC 24843) (Fission yeast): SPAC17G8.06c (Q10318; physiological direction left-to-right; by similarity)
- Serratia proteamaculans (strain 568): ilvD (A8GL60; physiological direction left-to-right; by sequence model)
- Shewanella amazonensis (strain ATCC BAA-1098 / SB2B): ilvD (A1SAS5; physiological direction left-to-right; by sequence model)
- Shewanella baltica (strain OS155 / ATCC BAA-1091): ilvD (A3D9T2; physiological direction left-to-right; by sequence model)
- Shewanella baltica (strain OS185): ilvD (A6WTI9; physiological direction left-to-right; by sequence model)
- Shewanella baltica (strain OS195): ilvD (A9L621; physiological direction left-to-right; by sequence model)
- Shewanella baltica (strain OS223): ilvD (B8E8A9; physiological direction left-to-right; by sequence model)
- Shewanella denitrificans (strain OS217 / ATCC BAA-1090 / DSM 15013): ilvD (Q12IN9; physiological direction left-to-right; by sequence model)
- Shewanella frigidimarina (strain NCIMB 400): ilvD (Q088M9; physiological direction left-to-right; by sequence model)
- Shewanella halifaxensis (strain HAW-EB4): ilvD (B0TJR3; physiological direction left-to-right; by sequence model)
- Shewanella loihica (strain ATCC BAA-1088 / PV-4): ilvD (A3Q9L6; physiological direction left-to-right; by sequence model)
- Shewanella oneidensis (strain ATCC 700550 / JCM 31522 / CIP 106686 / LMG 19005 / NCIMB 14063 / MR-1): ilvD (Q8E9D9; physiological direction left-to-right; by sequence model)
- Shewanella pealeana (strain ATCC 700345 / ANG-SQ1): ilvD (A8GZD9; physiological direction left-to-right; by sequence model)
- Shewanella piezotolerans (strain WP3 / JCM 13877): ilvD (B8CHS0; physiological direction left-to-right; by sequence model)
- Shewanella putrefaciens (strain CN-32 / ATCC BAA-453): ilvD (A4YBI7; physiological direction left-to-right; by sequence model)
- Shewanella sediminis (strain HAW-EB3): ilvD (A8G0Z3; physiological direction left-to-right; by sequence model)
- Shewanella sp. (strain ANA-3): ilvD (A0KS32; physiological direction left-to-right; by sequence model)
- Shewanella sp. (strain MR-4): ilvD (Q0HNC3; physiological direction left-to-right; by sequence model)
- Shewanella sp. (strain MR-7): ilvD (Q0HQG3; physiological direction left-to-right; by sequence model)
- Shewanella sp. (strain W3-18-1): ilvD (A1RPG2; physiological direction left-to-right; by sequence model)
- Shewanella woodyi (strain ATCC 51908 / MS32): ilvD (B1KQ88; physiological direction left-to-right; by sequence model)
- Shigella boydii serotype 18 (strain CDC 3083-94 / BS512): ilvD (B2TU20; physiological direction left-to-right; by sequence model)
- Shigella boydii serotype 4 (strain Sb227): ilvD (Q31UL3; physiological direction left-to-right; by sequence model)
- Shigella dysenteriae serotype 1 (strain Sd197): ilvD (Q329V0; physiological direction left-to-right; by sequence model)
- Shigella flexneri: ilvD (Q83PI6; physiological direction left-to-right; by sequence model)
- Shigella flexneri serotype 5b (strain 8401): ilvD (Q0SYW3; physiological direction left-to-right; by sequence model)
- Shigella sonnei (strain Ss046): ilvD (Q3YVJ3; physiological direction left-to-right; by sequence model)
- Shouchella clausii (strain KSM-K16) (Alkalihalobacillus clausii): ilvD (Q5WEM9; physiological direction left-to-right; by sequence model)
- Sinorhizobium fredii (strain NBRC 101917 / NGR234): ilvD (C3MIR3; physiological direction left-to-right; by sequence model)
- Sinorhizobium medicae (strain WSM419) (Ensifer medicae): ilvD (A6UD23; physiological direction left-to-right; by sequence model)
- Sodalis glossinidius (strain morsitans): ilvD (Q2NQA6; physiological direction left-to-right; by sequence model)
- Solidesulfovibrio magneticus (strain ATCC 700980 / DSM 13731 / RS-1) (Desulfovibrio magneticus): ilvD (C4XT34; physiological direction left-to-right; by sequence model)
- Sphingopyxis alaskensis (strain DSM 13593 / LMG 18877 / RB2256) (Sphingomonas alaskensis): ilvD (Q1GTW7; physiological direction left-to-right; by sequence model)
- Staphylococcus aureus (strain COL): ilvD (Q5HEE8; physiological direction left-to-right; by sequence model)
- Staphylococcus aureus (strain JH1): ilvD (A6U3D8; physiological direction left-to-right; by sequence model)
- Staphylococcus aureus (strain JH9): ilvD (A5IUJ9; physiological direction left-to-right; by sequence model)
- Staphylococcus aureus (strain MRSA252): ilvD (Q6GF19; physiological direction left-to-right; by sequence model)
- Staphylococcus aureus (strain MSSA476): ilvD (Q6G7Q4; physiological direction left-to-right; by sequence model)
- Staphylococcus aureus (strain MW2): ilvD (P65158; physiological direction left-to-right; by sequence model)
- Staphylococcus aureus (strain Mu3 / ATCC 700698): ilvD (A7X4M5; physiological direction left-to-right; by sequence model)
- Staphylococcus aureus (strain Mu50 / ATCC 700699): ilvD (P65156; physiological direction left-to-right; by sequence model)
- Staphylococcus aureus (strain N315): ilvD (P65157; physiological direction left-to-right; by sequence model)
- Staphylococcus aureus (strain NCTC 8325 / PS 47): ilvD (Q2FWK7; physiological direction left-to-right; by sequence model)
- Staphylococcus aureus (strain Newman): ilvD (A6QIQ0; physiological direction left-to-right; by sequence model)
- Staphylococcus aureus (strain USA300 / TCH1516): ilvD (A8Z4V6; physiological direction left-to-right; by sequence model)
- Staphylococcus aureus (strain USA300): ilvD (Q2FF71; physiological direction left-to-right; by sequence model)
- Staphylococcus aureus (strain bovine RF122 / ET3-1): ilvD (Q2YUF6; physiological direction left-to-right; by sequence model)
- Staphylococcus carnosus (strain TM300): ilvD (B9DMJ2; physiological direction left-to-right; by sequence model)
- Staphylococcus epidermidis (strain ATCC 12228 / FDA PCI 1200): ilvD (Q8CNL6; physiological direction left-to-right; by sequence model)
- Staphylococcus epidermidis (strain ATCC 35984 / DSM 28319 / BCRC 17069 / CCUG 31568 / BM 3577 / RP62A): ilvD (Q5HMG3; physiological direction left-to-right; by sequence model)
- Staphylococcus haemolyticus (strain JCSC1435): ilvD (Q4L7T6; physiological direction left-to-right; by sequence model)
- Staphylococcus saprophyticus subsp. saprophyticus (strain ATCC 15305 / DSM 20229 / NCIMB 8711 / NCTC 7292 / S-41): ilvD2 (Q49UX2; physiological direction left-to-right; by sequence model); ilvD1 (Q49Z08; physiological direction left-to-right; by sequence model)
- Stenotrophomonas maltophilia (strain K279a): ilvD (B2FMH4; physiological direction left-to-right; by sequence model)
- Stenotrophomonas maltophilia (strain R551-3): ilvD (B4SMU1; physiological direction left-to-right; by sequence model)
- Streptococcus mutans serotype c (strain ATCC 700610 / UA159): ilvD (Q8DRT7; physiological direction left-to-right; by sequence model)
- Streptococcus pneumoniae (strain 70585): ilvD (C1CAX1; physiological direction left-to-right; by sequence model)
- Streptococcus pneumoniae (strain ATCC 700669 / Spain 23F-1): ilvD (B8ZPQ2; physiological direction left-to-right; by sequence model)
- Streptococcus pneumoniae (strain ATCC BAA-255 / R6): ilvD (P65160; physiological direction left-to-right; by sequence model)
- Streptococcus pneumoniae (strain CGSP14): ilvD (B2IN52; physiological direction left-to-right; by sequence model)
- Streptococcus pneumoniae (strain Hungary19A-6): ilvD (B1I9U2; physiological direction left-to-right; by sequence model)
- Streptococcus pneumoniae (strain JJA): ilvD (C1CH59; physiological direction left-to-right; by sequence model)
- Streptococcus pneumoniae (strain P1031): ilvD (C1CNA5; physiological direction left-to-right; by sequence model)
- Streptococcus pneumoniae (strain Taiwan19F-14): ilvD (C1CU32; physiological direction left-to-right; by sequence model)
- Streptococcus pneumoniae serotype 19F (strain G54): ilvD (B5E3D3; physiological direction left-to-right; by sequence model)
- Streptococcus pneumoniae serotype 2 (strain D39 / NCTC 7466): ilvD (Q04I44; physiological direction left-to-right; by sequence model)
- Streptococcus pneumoniae serotype 4 (strain ATCC BAA-334 / TIGR4): ilvD (P65159; physiological direction left-to-right; by sequence model)
- Streptococcus sanguinis (strain SK36): ilvD (A3CR42; physiological direction left-to-right; by sequence model)
- Streptococcus suis (strain 05ZYH33): ilvD (A4VXL9; physiological direction left-to-right; by sequence model)
- Streptococcus suis (strain 98HAH33): ilvD (A4W3W3; physiological direction left-to-right; by sequence model)
- Streptococcus thermophilus (strain ATCC BAA-250 / LMG 18311): ilvD (Q5M334; physiological direction left-to-right; by sequence model)
- Streptococcus thermophilus (strain CNRZ 1066): ilvD (Q5LYH1; physiological direction left-to-right; by sequence model)
- Streptomyces avermitilis (strain ATCC 31267 / DSM 46492 / JCM 5070 / NBRC 14893 / NCIMB 12804 / NRRL 8165 / MA-4680): ilvD (Q82E99; physiological direction left-to-right; by sequence model)
- Streptomyces coelicolor (strain ATCC BAA-471 / A3(2) / M145): ilvD (O69198; physiological direction left-to-right; by sequence model)
- Streptomyces griseus subsp. griseus (strain JCM 4626 / CBS 651.72 / NBRC 13350 / KCC S-0626 / ISP 5235): ilvD (B1VSL0; physiological direction left-to-right; by sequence model)
- Stutzerimonas stutzeri (strain A1501) (Pseudomonas stutzeri): ilvD (A4VRN4; physiological direction left-to-right; by sequence model)
- Sulfolobus acidocaldarius (strain ATCC 33909 / DSM 639 / JCM 8929 / NBRC 15157 / NCIMB 11770): ilvD (Q4J860; physiological direction left-to-right; by sequence model)
- Sulfurihydrogenibium sp. (strain YO3AOP1): ilvD (B2VAB3; physiological direction left-to-right; by sequence model)
- Sulfurimonas denitrificans (strain ATCC 33889 / DSM 1251) (Thiomicrospira denitrificans (strain ATCC 33889 / DSM 1251)): ilvD (Q30UI5; physiological direction left-to-right; by sequence model)
- Sulfurisphaera tokodaii (strain DSM 16993 / JCM 10545 / NBRC 100140 / 7) (Sulfolobus tokodaii): ilvD (Q96YK0; physiological direction left-to-right; by sequence model)
- Sulfurovum sp. (strain NBC37-1): ilvD (A6QD02; physiological direction left-to-right; by sequence model)
- Symbiobacterium thermophilum (strain DSM 24528 / JCM 14929 / IAM 14863 / T): ilvD (Q67KX6; physiological direction left-to-right; by sequence model)
- Synechococcus elongatus (strain ATCC 33912 / PCC 7942 / FACHB-805) (Anacystis nidulans R2): ilvD (Q31QL1; physiological direction left-to-right; by sequence model)
- Synechococcus sp. (strain ATCC 27144 / PCC 6301 / SAUG 1402/1) (Anacystis nidulans): ilvD (Q5N3N2; physiological direction left-to-right; by sequence model)
- Synechococcus sp. (strain CC9605): ilvD (Q3AK67; physiological direction left-to-right; by sequence model)
- Synechococcus sp. (strain CC9902): ilvD (Q3AXL0; physiological direction left-to-right; by sequence model)
- Synechococcus sp. (strain JA-2-3B'a(2-13)) (Cyanobacteria bacterium Yellowstone B-Prime): ilvD (Q2JK60; physiological direction left-to-right; by sequence model)
- Synechococcus sp. (strain JA-3-3Ab) (Cyanobacteria bacterium Yellowstone A-Prime): ilvD (Q2JTX6; physiological direction left-to-right; by sequence model)
- Synechococcus sp. (strain RCC307): ilvD (A5GTE2; physiological direction left-to-right; by sequence model)
- Synechocystis sp. (strain ATCC 27184 / PCC 6803 / Kazusa): ilvD (P74689; physiological direction left-to-right; by sequence model)
- Syntrophobacter fumaroxidans (strain DSM 10017 / MPOB): ilvD (A0LF54; physiological direction left-to-right; by sequence model)
- Syntrophotalea carbinolica (strain DSM 2380 / NBRC 103641 / GraBd1) (Pelobacter carbinolicus): ilvD (Q3A3A5; physiological direction left-to-right; by sequence model)
- Syntrophus aciditrophicus (strain SB): ilvD (Q2LXP6; physiological direction left-to-right; by sequence model)
- Teredinibacter turnerae (strain ATCC 39867 / T7901): ilvD (C5BMB1; physiological direction left-to-right; by sequence model)
- Thermobifida fusca (strain YX): ilvD (Q47MS7; physiological direction left-to-right; by sequence model)
- Thermodesulfovibrio yellowstonii (strain ATCC 51303 / DSM 11347 / YP87): ilvD (B5YKD5; physiological direction left-to-right; by sequence model)
- Thermosynechococcus vestitus (strain NIES-2133 / IAM M-273 / BP-1): ilvD (Q8DK13; physiological direction left-to-right; by sequence model)
- Thermotoga maritima (strain ATCC 43589 / DSM 3109 / JCM 10099 / NBRC 100826 / MSB8): ilvD (Q9WZ21; physiological direction left-to-right; by sequence model)
- Thermotoga petrophila (strain ATCC BAA-488 / DSM 13995 / JCM 10881 / RKU-1): ilvD (A5IJM4; physiological direction left-to-right; by sequence model)
- Thermotoga sp. (strain RQ2): ilvD (B1L8U4; physiological direction left-to-right; by sequence model)
- Thermus thermophilus (strain ATCC 27634 / DSM 579 / HB8): ilvD (Q5SIY0; physiological direction left-to-right; by sequence model)
- Thermus thermophilus (strain ATCC BAA-163 / DSM 7039 / HB27): ilvD (Q72JA8; physiological direction left-to-right; by sequence model)
- Tolumonas auensis (strain DSM 9187 / NBRC 110442 / TA 4): ilvD (C4LDS1; physiological direction left-to-right; by sequence model)
- Tremblaya princeps: ilvD (Q8KTS9; physiological direction left-to-right; by sequence model)
- Trichlorobacter lovleyi (strain ATCC BAA-1151 / DSM 17278 / SZ) (Geobacter lovleyi): ilvD (B3E5X8; physiological direction left-to-right; by sequence model)
- Trichodesmium erythraeum (strain IMS101): ilvD (Q11AD1; physiological direction left-to-right; by sequence model)
- Tropheryma whipplei (strain TW08/27) (Whipple's bacillus): ilvD (Q83HI6; physiological direction left-to-right; by sequence model)
- Tropheryma whipplei (strain Twist) (Whipple's bacillus): ilvD (Q83GP9; physiological direction left-to-right; by sequence model)
- Verminephrobacter eiseniae (strain EF01-2): ilvD (A1WMU5; physiological direction left-to-right; by sequence model)
- Vesicomyosocius okutanii subsp. Calyptogena okutanii (strain HA): ilvD (A5CWQ3; physiological direction left-to-right; by sequence model)
- Vibrio atlanticus (strain LGP32) (Vibrio splendidus (strain Mel32)): ilvD (B7VMZ0; physiological direction left-to-right; by sequence model)
- Vibrio cholerae serotype O1 (strain ATCC 39315 / El Tor Inaba N16961): ilvD (Q9KVW0; physiological direction left-to-right; by sequence model)
- Vibrio cholerae serotype O1 (strain ATCC 39541 / Classical Ogawa 395 / O395): ilvD (A5F497; physiological direction left-to-right; by sequence model)
- Vibrio cholerae serotype O1 (strain M66-2): ilvD (C3LPA1; physiological direction left-to-right; by sequence model)
- Vibrio parahaemolyticus serotype O3:K6 (strain RIMD 2210633): ilvD (Q87KB6; physiological direction left-to-right; by sequence model)
- Vibrio vulnificus (strain CMCP6): ilvD (Q8DDG1; physiological direction left-to-right; by sequence model)
- Vibrio vulnificus (strain YJ016): ilvD (Q7MGI8; physiological direction left-to-right; by sequence model)
- Wolinella succinogenes (strain ATCC 29543 / DSM 1740 / CCUG 13145 / JCM 31913 / LMG 7466 / NCTC 11488 / FDC 602W) (Vibrio succinogenes): ilvD (Q7MAN4; physiological direction left-to-right; by sequence model)
- Xanthobacter versatilis: ilvD (A7IBD6; physiological direction left-to-right; by sequence model)
- Xanthomonas campestris pv. campestris (strain 8004): ilvD (Q4UZT2; physiological direction left-to-right; by sequence model)
- Xanthomonas campestris pv. campestris (strain ATCC 33913 / DSM 3586 / NCPPB 528 / LMG 568 / P 25): ilvD (Q8PDJ3; physiological direction left-to-right; by sequence model)
- Xanthomonas campestris pv. campestris (strain B100): ilvD (B0RMB4; physiological direction left-to-right; by sequence model)
- Xanthomonas citri pv. citri (strain 306): ilvD (Q8PQI0; physiological direction left-to-right; by sequence model)
- Xanthomonas euvesicatoria pv. vesicatoria (strain 85-10) (Xanthomonas campestris pv. vesicatoria): ilvD (Q3BYS5; physiological direction left-to-right; by sequence model)
- Xanthomonas oryzae pv. oryzae (strain KACC10331 / KXO85): ilvD (Q5GUY8; physiological direction left-to-right; by sequence model)
- Xanthomonas oryzae pv. oryzae (strain MAFF 311018): ilvD (Q2NY76; physiological direction left-to-right; by sequence model)
- Xanthomonas oryzae pv. oryzae (strain PXO99A): ilvD (B2SK80; physiological direction left-to-right; by sequence model)
- Xylella fastidiosa (strain 9a5c): ilvD (Q9PH47; physiological direction left-to-right; by sequence model)
- Xylella fastidiosa (strain M12): ilvD (B0U281; physiological direction left-to-right; by sequence model)
- Xylella fastidiosa (strain M23): ilvD (B2I699; physiological direction left-to-right; by sequence model)
- Xylella fastidiosa (strain Temecula1 / ATCC 700964): ilvD (Q87F63; physiological direction left-to-right; by sequence model)
- Yersinia enterocolitica serotype O:8 / biotype 1B (strain NCTC 13174 / 8081): ilvD (A1JI53; physiological direction left-to-right; by sequence model)
- Yersinia pestis: ilvD (Q8ZAB3; physiological direction left-to-right; by sequence model)
- Yersinia pestis (strain Pestoides F): ilvD (A4TRE8; physiological direction left-to-right; by sequence model)
- Yersinia pestis bv. Antiqua (strain Angola): ilvD (A9R8F3; physiological direction left-to-right; by sequence model)
- Yersinia pestis bv. Antiqua (strain Antiqua): ilvD (Q1CBS9; physiological direction left-to-right; by sequence model)
- Yersinia pestis bv. Antiqua (strain Nepal516): ilvD (Q1CNM8; physiological direction left-to-right; by sequence model)
- Yersinia pseudotuberculosis serotype I (strain IP32953): ilvD (Q66G45; physiological direction left-to-right; by sequence model)
- Yersinia pseudotuberculosis serotype IB (strain PB1/+): ilvD (B2JZH0; physiological direction left-to-right; by sequence model)
- Yersinia pseudotuberculosis serotype O:1b (strain IP 31758): ilvD (A7FD26; physiological direction left-to-right; by sequence model)
- Yersinia pseudotuberculosis serotype O:3 (strain YPIII): ilvD (B1JQ32; physiological direction left-to-right; by sequence model)
- Zymomonas mobilis subsp. mobilis (strain ATCC 31821 / ZM4 / CP4): ilvD (Q5NLJ4; physiological direction left-to-right; by sequence model)

Literature: PMID:13962154, PMID:31315931, PMID:3314584, PMID:13727223

Enzyme classification: EC 4.2.1.9, dihydroxy-acid dehydratase
Gene Ontology function: GO:0004160 dihydroxy-acid dehydratase activity
Cross-references: EcoCyc DIHYDROXYMETVALDEHYDRAT-RXN; MetaCyc DIHYDROXYMETVALDEHYDRAT-RXN; KEGG R05070
Rhea entry RHEA:27694. (part 3 of 3)
